Category: il 1r2 cytokine type 1
Organism: Homo sapiens
Source: HPMR, functional category of intercellular communication
Parent category: receptor

Members (7):
IL18R1, IL18RAP, IL1R1, IL1R2, IL1RAPL1, IL1RAPL2, IL1RL1